Curated chemical-gene interactions, Comparative Toxicogenomics Database
Organism: Rattus norvegicus

The compound results in increased expression of protein:
- Fshb, Lhb (PMID 15146273)

The compound affects the expression of mRNA:
- Edn1 (PMID 19733289)

The compound results in increased expression of mRNA alternative form:
- Prlr (PMID 8046303)

Compound: 17 alpha-Hydroxyprogesterone Caproate (MeSH D000077713)
